Regulon: Fnr regulon
Species: Yersinia pestis KIM
Database: RegPrecise 3
Biological process: Energy metabolism; Anaerobic metabolism
Effector: Oxygen
Regulator family: CRP
Regulator locus tag: y2132
Regulog: Fnr - Enterobacteriales
Regulator type: Transcription factor
Regulation mode: activator (repressor)
Size: 104 genes in 46 operons
Method: comparative genomics reconstruction; positions are relative to the first gene's start codon

Regulated operons:
- cydA-cydB. Sites: TTGTTCTAAATCAA at -314 (score 5.1); TTGTCGTAGATCAA at -263 (score 4.4). Genes: cydA (y3063): Cytochrome d ubiquinol oxidase subunit I (EC 1.10.3.-); cydB (y3062): Cytochrome d ubiquinol oxidase subunit II (EC 1.10.3.-).
- glgB-glgX-glgC-glgA-glgP. Site: ATGCTATTAATCAA at -25 (score 4.2). Genes: glgB (y3886): 1,4-alpha-glucan (glycogen) branching enzyme, GH-13-type (EC 2.4.1.18); glgX (y3887): Glycogen debranching enzyme (EC 3.2.1.-); glgC (y3888): Glucose-1-phosphate adenylyltransferase (EC 2.7.7.27); glgA (y3889): Glycogen synthase, ADP-glucose transglucosylase (EC 2.4.1.21); glgP (y3890): Glycogen phosphorylase (EC 2.4.1.1).
- hcp-hcr. Site: TTGCGTCAAATCAA at -115 (score 4.1). Genes: hcp (y2819): Hydroxylamine reductase (EC 1.7.-.-); hcr (y2820): NADH oxidoreductase hcr (EC 1.-.-.-).
- sdhC-sdhD-sdhA-sdhB. Site: ATGTTATCAATCAG at -224 (score 3.8). Genes: sdhC (y3071): Succinate dehydrogenase cytochrome b-556 subunit; sdhD (y3070): Succinate dehydrogenase hydrophobic membrane anchor protein; sdhA (y3069): Succinate dehydrogenase flavoprotein subunit (EC 1.3.99.1); sdhB (y3068): Succinate dehydrogenase iron-sulfur protein (EC 1.3.99.1).
- yfiD. Sites: TTGATATAAAACAT at -180 (score 4.6); TTGATTTGAATCAA at -127 (score 5.1). Genes: yfiD (y1282): Stress-induced alternate pyruvate formate-lyase subunit.
- yhcC. Site: TTGATCTCTGTCAT at -133 (score 4.2). Genes: yhcC (y0127): COG1242: Predicted Fe-S oxidoreductase.
- focA-pflB. Site: ATGATCCATATCAA at -80 (score 4.5). Genes: focA (y2789): Formate efflux transporter (TC 2.A.44 family); pflB (y2790): Pyruvate formate-lyase (EC 2.3.1.54).
- purM-purN. Sites: CTGATTCAGATCAA at -312 (score 4.5); ATGCTAAAAATCAG at -274 (score 3.7). Genes: purM (y1407): Phosphoribosylformylglycinamidine cyclo-ligase (EC 6.3.3.1); purN (y1406): Phosphoribosylglycinamide formyltransferase (EC 2.1.2.2).
- nqrA-nqrB-nqrC-nqrD-nqrE-nqrF. Site: ATGATTAAAATAAA at 18 (score 4.2). Genes: nqrA (y0951): Na-translocating NADH-quinone reductase, subunit A (EC 1.6.5.-); nqrB (y0952): Na-translocating NADH-quinone reductase, subunit B (EC 1.6.5.-); nqrC (y0953): Na-translocating NADH-quinone reductase, subunit C (EC 1.6.5.-); nqrD (y0954): Na-translocating NADH-quinone reductase, subunit D (EC 1.6.5.-); nqrE (y0955): Na-translocating NADH-quinone reductase, subunit E (EC 1.6.5.-); nqrF (y0956): Na-translocating NADH-quinone reductase, subunit F (EC 1.6.5.-).
- nirB-nirD. Site: TTGATTTACATCAA at -71 (score 5.4). Genes: nirB (y3945): Nitrite reductase, large subunit (EC 1.7.1.4); nirD (y3944): Nitrite reductase, small subunit (EC 1.7.1.4).
- ndh. Site: TTGATATATATCAA at -148 (score 5.4). Genes: ndh (y1777): NADH dehydrogenase (EC 1.6.99.3).
- yhjA. Site: TTGATAAAGGTCAA at -152 (score 4.7). Genes: yhjA (y0848): Cytochrome c551 peroxidase (EC 1.11.1.5).
- ackA. Site: ATGATGTTAATCAT at -163 (score 4.1). Genes: ackA (y1622): Acetate kinase (EC 2.7.2.1).
- pfkA. Site: CTGACTTGAATCAA at -148 (score 4.2). Genes: pfkA (y0059): 6-phosphofructokinase (EC 2.7.1.11).
- ydeJ. Site: TTGATCGCAGTTAA at -297 (score 3.7). Genes: ydeJ (y0880): Competence/damage-inducible protein CinA.
- ung. Sites: TTGATTCAAATCAA at -213 (score 5.2); ATGTTTTATATCAA at -160 (score 4.7). Genes: ung (y1281): Uracil-DNA glycosylase (EC 3.2.2.27).
- glpA-glpB-glpC. Sites: TTGATCACAATCAT at -145 (score 4.3); TTGTTTCTTATCAA at -91 (score 4.4). Genes: glpA (y0404): Anaerobic glycerol-3-phosphate dehydrogenase subunit A (EC 1.1.5.3); glpB (y0405): Anaerobic glycerol-3-phosphate dehydrogenase subunit B (EC 1.1.5.3); glpC (y0406): Anaerobic glycerol-3-phosphate dehydrogenase subunit C (EC 1.1.5.3).
- ompW. Sites: ATGATAAATGGCAA at -171 (score 3.6); ATGATCCAGATCAA at -147 (score 4.4). Genes: ompW (y2044): outer membrane protein W; colicin S4 receptor; putative transporter.
- ybhK. Site: TTGTTTAAAATCAC at -190 (score 4.2). Genes: ybhK (y3024): Predicted transferase, NAD(P)-binding.
- feoA-feoB-feoC. Site: ATTATTTAAATCAT at -93 (score 4). Genes: feoA (y3912): Ferrous iron transport protein A; feoB (y3911): Ferrous iron transport protein B; feoC (y3910): Ferrous iron-sensisng transcriptional regulator FeoC, FeoC family.
- moeA-moeB. Site: TTGATATATATATA at -202 (score 3.8). Genes: moeA (y2673): Molybdopterin biosynthesis protein MoeA; moeB (y2674): Molybdopterin biosynthesis protein MoeB.
- gltB-gltD. Site: CTGTCTGATATCAA at -72 (score 3.8). Genes: gltB (y0128): Glutamate synthase [NADPH] large chain (EC 1.4.1.13); gltD (y0129): Glutamate synthase [NADPH] small chain (EC 1.4.1.13).
- upp. Site: TTGATCTGAATCAG at -98 (score 4.4). Genes: upp (y1408): Uracil phosphoribosyltransferase (EC 2.4.2.9).
- dcuB. Site: TTAATTTAAAGCAC at -239 (score 3.4). Genes: dcuB (y0901): C4-dicarboxylate transporter DcuB.
- acnA. Site: TTGAATTAAAACAC at -37 (score 3.9). Genes: acnA (y2063): Aconitate hydratase (EC 4.2.1.3); 2-methylisocitrate dehydratase (EC 4.2.1.99).
- nuoA-nuoB-nuoD-nuoE-nuoF-nuoG-nuoH-nuoI-nuoJ-nuoK-nuoL-nuoM-nuoN. Site: TTTTATTAAAACAA at -465 (score 3.6). Genes: nuoA (y1630): NADH ubiquinone oxidoreductase chain A (EC 1.6.5.3); nuoB (y1631): NADH-ubiquinone oxidoreductase chain B (EC 1.6.5.3); nuoD (y1632): NADH-ubiquinone oxidoreductase chains C and D (EC 1.6.5.3); nuoE (y1633): NADH-ubiquinone oxidoreductase chain E (EC 1.6.5.3); nuoF (y1634): NADH-ubiquinone oxidoreductase chain F (EC 1.6.5.3); nuoG (y1635): NADH-ubiquinone oxidoreductase chain G (EC 1.6.5.3); nuoH (y1636): NADH-ubiquinone oxidoreductase chain H (EC 1.6.5.3); nuoI (y1637): NADH-ubiquinone oxidoreductase chain I (EC 1.6.5.3); nuoJ (y1638): NADH-ubiquinone oxidoreductase chain J (EC 1.6.5.3); nuoK (y1639): NADH-ubiquinone oxidoreductase chain K (EC 1.6.5.3); nuoL (y1640): NADH-ubiquinone oxidoreductase chain L (EC 1.6.5.3); nuoM (y1641): NADH-ubiquinone oxidoreductase chain M (EC 1.6.5.3); nuoN (y1642): NADH-ubiquinone oxidoreductase chain N (EC 1.6.5.3).
- pitA. Site: TTGAATAAAATCAT at -201 (score 4.1). Genes: pitA (y3862): Phosphate transporter, low-affinity.
- ysgA. Site: GTGATTTAAATCAC at -296 (score 4.2). Genes: ysgA (y0443): Predcited carboxymethylenebutenolidase (EC 3.1.1.45).
- uxaC-uxaB-uxaA. Site: TTGAGTGACATCAC at -225 (score 3.8). Genes: uxaC (y3600): Uronate isomerase (EC 5.3.1.12); uxaB (y3599): Altronate oxidoreductase (EC 1.1.1.58); uxaA (y3598): Altronate hydrolase (EC 4.2.1.7).
- ansB. Site: ATGAAATATATAAA at 0 (score 3.6). Genes: ansB (y2787): L-asparaginase (EC 3.5.1.1).
- icdA. Site: GTGATTTTTAACAG at -106 (score 3.7). Genes: icdA (y1802): Isocitrate dehydrogenase (EC 1.1.1.42).
- pdhR-aceE-aceF-lpdA. Site: ATGATTTCGGTCAA at -135 (score 4.4). Genes: pdhR (y0766): Pyruvate dehydrogenase complex transcriptional regulator PdhR, GntR family; aceE (y0767): Pyruvate dehydrogenase E1 component (EC 1.2.4.1); aceF (y0768): Dihydrolipoamide acetyltransferase component of pyruvate dehydrogenase complex (EC 2.3.1.12); lpdA (y0769): Dihydrolipoamide dehydrogenase of pyruvate dehydrogenase complex (EC 1.8.1.4).
- nrdD-nrdG. Site: TTGTTCTAGGTCAA at -192 (score 4.6). Genes: nrdD (y0733): Ribonucleotide reductase of class III (anaerobic), large subunit (EC 1.17.4.2); nrdG (y0732): Ribonucleotide reductase of class III (anaerobic), activating protein (EC 1.97.1.4).
- pepT. Site: TTGATCATGATCAC at -23 (score 4). Genes: pepT (y1791): Tripeptide aminopeptidase (EC 3.4.11.4).
- y1575. Site: CTGATAGTCATCAT at 12 (score 3.6). Genes: y1575: Cytochrome c heme lyase subunit CcmL / Cytochrome c heme lyase subunit CcmH.
- ccmA-ccmB-ccmC-ccmD-ccmE-ccmF-ccmG-y1574. Site: TGGATTTTTAACAA at -302 (score 4). Genes: ccmA (y1567): ABC transporter involved in cytochrome c biogenesis, ATPase component CcmA; ccmB (y1568): ABC transporter involved in cytochrome c biogenesis, CcmB subunit; ccmC (y1569): Cytochrome c-type biogenesis protein CcmC, putative heme lyase for CcmE; ccmD (y1570): Cytochrome c-type biogenesis protein CcmD, interacts with CcmCE; ccmE (y1571): Cytochrome c-type biogenesis protein CcmE, heme chaperone; ccmF (y1572): Cytochrome c heme lyase subunit CcmF; ccmG (y1573): Cytochrome c-type biogenesis protein CcmG/DsbE, thiol:disulfide oxidoreductase; y1574: Cytochrome c heme lyase subunit CcmL / Cytochrome c heme lyase subunit CcmH.
- cyoA-cyoB-cyoC. Site: TTGTTTTTCCTTAA at -223 (score 3.5). Genes: cyoA (y1021): Cytochrome O ubiquinol oxidase subunit II (EC 1.10.3.-); cyoB (y1020): Cytochrome O ubiquinol oxidase subunit I (EC 1.10.3.-); cyoC (y1019): Cytochrome O ubiquinol oxidase subunit III (EC 1.10.3.-).
- moaC-moaD-moaE. Site: GTGATGATCAACAA at -222 (score 3.7). Genes: moaC (y3021): Molybdenum cofactor biosynthesis protein MoaC; moaD (y3020): Molybdenum cofactor biosynthesis protein MoaD; moaE (y3019): Molybdenum cofactor biosynthesis protein MoaE.
- moaA. Site: GTGATTTTAAACAA at -310 (score 4.3). Genes: moaA (y3023): Molybdenum cofactor biosynthesis protein MoaA.
- ssuC-ssuB. Site: ATGATGACAATCAG at 0 (score 3.8). Genes: ssuC (y0243): Alkanesulfonates transport system permease protein; ssuB (y0242): Alkanesulfonates ABC transporter ATP-binding protein / Sulfonate ABC transporter, ATP-binding subunit SsuB.
- ssuE-ssuA-ssuD. Site: GTGATCTGGCTCAA at -252 (score 3.7). Genes: ssuE (y0246): FMN reductase (EC 1.5.1.29); ssuA (y0245): Sulfonate ABC transporter, periplasmic sulfonate-binding protein ssuA / Alkanesulfonates-binding protein; ssuD (y0244): Alkanesulfonate monooxygenase (EC 1.14.14.5).
- ubiC-ubiA. Site: CTGATATTTATAAT at -253 (score 3.3). Genes: ubiC (y0568): Chorismate--pyruvate lyase (EC 4.1.3.40); ubiA (y0569): 4-hydroxybenzoate polyprenyltransferase (EC 2.5.1.-).
- gdhA. Site: TTGAGTAACGTTAA at -231 (score 3.6). Genes: gdhA (y3858): NADP-specific glutamate dehydrogenase (EC 1.4.1.4).
- arcA. Site: TTGATATATGTCAA at -298 (score 5.1). Genes: arcA (y3721): Aerobic respiration control protein arcA.
- fnr. Site: TTGACGCATATCAA at -32 (score 4.4). Genes: fnr (y2132): Fumarate and nitrate reduction regulatory protein.
- dmsA-dmsB-dmsC. Site: TTGATTCCAGACAA at -199 (score 4.2). Genes: dmsA (y0864): Anaerobic dimethyl sulfoxide reductase chain A (EC 1.8.99.-); dmsB (y0865): Anaerobic dimethyl sulfoxide reductase chain B (EC 1.8.99.-); dmsC (y0866): Anaerobic dimethyl sulfoxide reductase chain C (EC 1.8.99.-).
